MNXR147893: ATP:caldesmon phosphotransferase (Ca2+/calmodulin-dependent)

Reaction: Caldesmon + ATP = ADP + Caldesmon phosphate
Not balanced or not checked.
Compounds:
- Caldesmon (MNXM16501; keggC:C00759)
- ATP (MNXM3; chebi:30616), C10H12N5O13P3, charge -4, SMILES NC1=NC=NC2=C1N=CN2[C@@H]1O[C@H](COP(=O)([O-])OP(=O)([O-])OP(=O)([O-])[O-])[C@@H](O)[C@H]1O
- ADP (MNXM40333; chebi:456216), C10H12N5O10P2, charge -3, SMILES NC1=NC=NC2=C1N=CN2[C@@H]1O[C@H](COP(=O)([O-])OP(=O)([O-])[O-])[C@@H](O)[C@H]1O
- Caldesmon phosphate (MNXM732434; keggC:C01022)
EC numbers: 2.7.11.17 (calcium/calmodulin-dependent protein kinase)

The same reaction in each source database:
- KEGG R02884 (ATP:caldesmon phosphotransferase (Ca2+/calmodulin-dependent)): ATP + Caldesmon <=> ADP + Caldesmon phosphate
